gamma-glutamyl hercynylcysteine S-oxide hydrolase
Rhea reaction RHEA:42684

Enzyme classification: EC 3.5.1.118, gamma-glutamyl hercynylcysteine S-oxide hydrolase
Equation: gamma-L-glutamyl-hercynylcysteine S-oxide + H2O = S-(hercyn-2-yl)-L-cysteine S-oxide + L-glutamate
Left side:
- gamma-L-glutamyl-hercynylcysteine S-oxide [Nα-(L-γ-glutamyl)-hercynyl-L-cysteine sulfoxide(1−)]: CHEBI:82703; formula C17H26N5O8S, charge -1; SMILES C[N+](C)(C)[C@@H](Cc1c[nH]c(S(=O)C[C@H](NC(=O)CC[C@H]([NH3+])C(=O)[O-])C(=O)[O-])n1)C(=O)[O-]
- H2O [water]: CHEBI:15377; formula H2O, charge 0; SMILES O
Right side:
- S-(hercyn-2-yl)-L-cysteine S-oxide [hercynylcysteine sulfoxide zwitterion]: CHEBI:82706; formula C12H20N4O5S, charge 0; SMILES C[N+](C)(C)[C@@H](Cc1c[nH]c(S(=O)C[C@H]([NH3+])C(=O)[O-])n1)C(=O)[O-]
- L-glutamate [L-glutamate(1−)]: CHEBI:29985; formula C5H8NO4, charge -1; SMILES [NH3+][C@@H](CCC(=O)[O-])C(=O)[O-]
Reaction SMILES (left to right): C[N+](C)(C)[C@@H](CC1=CNC(S(=O)C[C@H](NC(=O)CC[C@H]([NH3+])C(=O)[O-])C(=O)[O-])=N1)C(=O)[O-].[H]O[H]>>C[N+](C)(C)[C@@H](CC1=CNC(S(=O)C[C@H]([NH3+])C(=O)[O-])=N1)C(=O)[O-].[NH3+][C@@H](CCC(=O)[O-])C(=O)[O-]
Status: approved, chemically balanced.
Cross-references: MetaCyc RXN-14429; KEGG R11021

Enzymes curated in Swiss-Prot (3 proteins, 3 organisms):
- Mycolicibacterium smegmatis (strain ATCC 700084 / mc(2)155) (Mycobacterium smegmatis): egtC, Gamma-glutamyl-hercynylcysteine sulfoxide hydrolase (A0R5M9; experimental; PMID:20420449)
- Mycobacterium tuberculosis (strain ATCC 25618 / H37Rv): egtC, Gamma-glutamyl-hercynylcysteine sulfoxide hydrolase (O69670; by similarity)
- Mycobacterium tuberculosis (strain CDC 1551 / Oshkosh): egtC, Gamma-glutamyl-hercynylcysteine sulfoxide hydrolase (Q8VIV2; by similarity)

Literature: PMID:20420449
